Organism: Homo sapiens

Regulation collected from pathway and interaction resources:
AR (Androgen receptor) regulates transcription of [this gene product] [HTRIdb; PMID 20610535]

Intercellular roles and location: ecm, intracellular, secreted

Target: VWA2
Identifier: Q5GFL6
Protein name: von Willebrand factor A domain-containing protein 2